O3-acetyl-L-serine:uracil 1-(2-amino-2-carboxyethyl)transferase
KEGG reaction R03131

Equation
O-Acetyl-L-serine + Uracil <=> 3-(Uracil-1-yl)-L-alanine + Acetate

Compounds
  Acetate (C00033, C2H4O2)
  Uracil (C00106, C4H4N2O2)
  O-Acetyl-L-serine (C00979, C5H9NO4)
  3-(Uracil-1-yl)-L-alanine (C03584, C7H9N3O4)

Substrate-product pairs
  Acetate / O-Acetyl-L-serine (RC00020)
  Uracil / 3-(Uracil-1-yl)-L-alanine (RC00856)

Enzymes
  4.2.99.17 Deleted entry (EC 2.5.1.53)

Cross-references
  RHEA: 11499
